Pathway figure: Identification of Quantitative Trait Loci Controlling Gene Expression during the Innate Immunity Response of Soybean
Paper: Identification of Quantitative Trait Loci Controlling Gene Expression during the Innate Immunity Response of Soybean. Oswaldo Valdés-López, et al. Plant Physiol. 2011 Dec;157(4):1975-1986. PMC3327182, F4

Caption: MapMan overview of regulation showing the regulation (black arrows), protein modification (green arrows), regulation of transcription (red arrows), hormones (green dotted arrows), enzyme families (black dotted arrows), and transport pathway (red dotted arrows) genes that are preferentially expressed in MAMP-treated leaves from LD00-2817P (A), LDX01-1-65 (B), Ripley (C), and EF59 (D) genotypes. Individual genes are represented by small squares. The log2 (MAMP/mock) values for the differentially expressed genes (FDR < 0.05, ≥2-fold difference) were false color coded by using a scale of −3 to ±3. The intensity of blue and red colors indicates the degree of expression of the corresponding genes in MAMP-treated leaves. Color saturated at ±3 (8-fold difference or higher).
